Hydroxylamine + 2 Ferricytochrome c <=> Nitroxyl + 2 Ferrocytochrome c + 2 H+
KEGG reaction R10913

Equation:
Hydroxylamine + 2 Ferricytochrome c <=> Nitroxyl + 2 Ferrocytochrome c + 2 H+

Compounds:
- H+ (C00080, H)
- Ferricytochrome c (C00125, C42H44FeN8O8S2R4)
- Ferrocytochrome c (C00126, C42H44FeN8O8S2R4)
- Hydroxylamine (C00192, NH3O)
- Nitroxyl (C20937, NHO)

Substrate-product pairs:
- Ferricytochrome c / Ferrocytochrome c (RC00016)
- Hydroxylamine / Nitroxyl (RC03069)

Enzymes:
- hydroxylamine oxidase (cytochrome) (EC 1.7.3.6)

Comment:
- the first step of two-step reaction (see R10230, R10913+R10914)

Cross-references:
- RHEA: 45043
